Reaction: Triglyceride = Carboxylic acid + glycerol
Not balanced or not checked.
Compounds:
- Triglyceride (MNXM732994; seedM:cpd11677), C6H5O6*3, charge 0, SMILES [*]C(=O)OCC(COC([*])=O)OC([*])=O
- Carboxylic acid (MNXM739620; seedM:cpd00049), CHO2*, charge 0, SMILES [*]C(=O)O[H]
- glycerol (MNXM89612; chebi:17754), C3H8O3, charge 0, SMILES OCC(O)CO

The same reaction in each source database:
- ModelSEED: Carboxylic acid + Glycerol = Triglyceride

Names: Glycerol acylhydrolase; R01350; lipoprotein lipase
EC numbers: 3.1.1.34 (lipoprotein lipase)
Source identifiers: ModelSEED rxn05987
MetaNetX MNXR147265
